Automatic matches of the figure's words to Homo sapiens gene names (unchecked): SRI, SKP2, CUL2, CUL3, NEDD8, CUL1, TCEA1, CUL5, CUL4A, SKP1, CUL7, CUL4B, UBE2M, CAND1, IL31RA

Caption: CAND1 as a substrate receptor exchange factor. (A) Pathways for activation, SR exchange and deneddylation of CRLs. This model is based on the proposed role for CAND1 as an SR exchange factor [], the role of the CSN complex as both a catalytic and binding-dependent inhibitor of CRLs, the action of which can be reversed by substrate [,,], and the stoichiometries of the various components in vivo []. The model initiates with empty cullin (step 1), formed, for example, by new synthesis. This empty cullin could be engaged by a newly synthesized SR1 module (step 2) or potentially integrated into a CAND1 complex for exchange (not shown for clarity). The basal CRL complex could either enter into a CAND1-dependent exchange cycle (step 3) or could become rapidly neddylated and engage substrates (steps 4 and 5). As substrate abundance is diminished, CRLs can associate with CSN, and become deneddylated (step 6), followed by dissociation of the CRL complex to re-enter the cycle. The CAND1-exchange pathway leads to dissociation of SR1 and association of SR2 (either a pre-existing or newly synthesized module) through a proposed intermediate in which CAND1 and SR2 associate simultaneously with the cullin complex (step 3). Exchange of SR1 for SR2 would change which substrates are targeted in the cell. (B) Structure depicting how the β-hairpin of CAND1 (red) bound to CUL1 (green) clashes with SKP1 (blue), based on superimposing CUL1–RBX1–CAND1 and CUL1–RBX1–SKP1–SKP2F-box structures [,]. The arrow denotes the location of the β-hairpin in CAND1. Some residues of SKP1 that are absent in the crystal structure might further clash with CAND1. CRL, cullin–RING E3 ubiquitin ligase; SR, substrate receptor.
Paper: Building and remodelling Cullin–RING E3 ubiquitin ligases. John R Lydeard, et al. EMBO Rep. 2013 Dec;14(12):1050-1061. PMC3849489, F4
Pathway figure: CAND1 as a substrate receptor exchange factor
